Protein: EPHB1 (EPH receptor B1)
Organism: Homo sapiens
Source: PhosphoSitePlus regulatory sites
Protein type: EC 2.7.10.1; KINASE; Kinase, protein; Membrane protein, integral; Protein kinase, TK; Protein kinase, tyrosine (receptor)
UniProt: P54762

Modified sites with a known effect (4):
- Y594 phosphorylation: GSPGMKIyIDPFTYE | domain EphA2_TM | function: molecular association, regulation; phosphorylation | process: cell motility, altered; cell adhesion, altered | protein binding: NCK1 (induced) | note: JNK1 activation; phosphorylation of Grb7; Stimulation of EphB1 and EphB2 induced a complex between Nik/Nck1, Dok1, RasGAP, and an unidentified 145-kDa tyrosine-phosphorylated protein. | PMID 10669731; 12223469; 9430661
- Y600 phosphorylation: IYIDPFTyEDPNEAV | domain EphA2_TM | function: molecular association, regulation | protein binding: SHC1 (effect not reported); Src (effect not reported) | PMID 12925710
- Y778 phosphorylation: DDTSDPTyTSSLGGK | domain PK_Tyr_Ser-Thr | function: molecular association, regulation | protein binding: SHC1 (effect not reported); Src (effect not reported) | PMID 12925710
- Y928 phosphorylation: SAIKMVQyRDSFLTA | domain SAM_1 | function: molecular association, regulation; phosphorylation | process: cell motility, altered | protein binding: GRB7 (induced) | note: phosphorylation of Grb7 | PMID 12223469
